Rocuronium
organism not stated, Comparative Toxicogenomics Database, MeSH D000077123

Rocuronium results in decreased activity of protein:
- HTR3A (PMID 10648343)
